EC 3.4.21.62: Subtilisin (BRENDA) (part 6 of 11)
Reaction: Hydrolysis of proteins with broad specificity for peptide bonds, and a preference for a large uncharged residue in P1. Hydrolyses peptide amides

Protein in Bacillus amyloliquefaciens: studied in [Ottesen 1970, Kraut 1971, Markland 1971, Nedkov 1985, Bodhe 1991, Alexander 2001, Bryan 2000, Radisky 2004, Strausberg 2005, Fisher 2007, Taniguchi 2006, Kim 2011]; expression of subtilisin BPN' gene isolated in a protease-deficient strain of Bacillus subtilis [Wells 1988]; double-cysteine mutants are constructed and recombinant plasmids are expressed in Bacillus subtilis [Wells 1986]; subtilisin Novo; subtilisin BPN' [Hejgaard 1994]; expression in Bacillus subtilis [Eder 1993, Wells 1983]; wild-type and subtilisin 7150 (mutagenized subtilisin with enhanced thermal stability) [Bryan 1986]; wild-type and mutant (Asp to Ser99), the wild-type subtilisin BPN' is expressed and secreted by Bacillus subtilis DB104 [Thomas 1985]; recombinant protein [Ruan 2004]; apr (P00782) [Almog 2008, Gallagher 2009]
Reaction and mechanism in Bacillus amyloliquefaciens: Hydrolysis of proteins with broad specificity for peptide bonds, and a preference for a large uncharged residue in P1. Hydrolyses peptide amides (hydrolysis of proteins with broad specificity for peptide bonds, and a preference for a large uncharged residue in P1. Hydrolyzes peptide amides. Mechanism) [Markland 1971]
Substrates and products in Bacillus amyloliquefaciens: reactions catalyzed: 1. peptide bond hydrolysis, 2. ester bond hydrolysis, 3. transesterification, 4. transpeptidation [Ottesen 1970, Markland 1971]; alteration of substrate specificity by protein engineering [Wells 1988]; succinyl-Ala-Ala-Pro-Phe 4-nitroanilide + H2O -> succinyl-Ala-Ala-Pro-Phe + 4-nitroaniline [Bryan 1986, Thomas 1985]; MeO-succinyl-Ala-Ala-Phe 4-nitroanilide + H2O -> ? [Thomas 1985]; succinyl-L-Ala-L-Ala-L-Pro-Gly-4-nitroanilide + H2O -> succinyl-L-Ala-L-Ala-L-Pro-Gly + 4-nitroaniline [Radisky 2004]; succinyl-L-Ala-L-Ala-L-Pro-L-Ala-4-nitroanilide + H2O -> succinyl-L-Ala-L-Ala-L-Pro-L-Ala + 4-nitroaniline [Radisky 2004]; succinyl-L-Ala-L-Ala-L-Pro-L-Lys-4-nitroanilide + H2O -> succinyl-L-Ala-L-Ala-L-Pro-L-Lys + 4-nitroaniline [Radisky 2004]; succinyl-L-Ala-L-Ala-L-Pro-L-Met-4-nitroanilide + H2O -> succinyl-L-Ala-L-Ala-L-Pro-L-Met + 4-nitroaniline [Radisky 2004]; succinyl-L-Ala-L-Ala-L-Pro-L-Phe-4-nitroanilide + H2O -> succinyl-L-Ala-L-Ala-L-Pro-L-Phe + 4-nitroaniline [Radisky 2004, Strausberg 2005]; succinyl-L-Ala-L-Ala-L-Pro-L-Tyr-4-nitroanilide + H2O -> succinyl-L-Ala-L-Ala-L-Pro-L-Tyr + 4-nitroaniline [Radisky 2004]; succinyl-L-Ala-L-Ala-L-Phe-7-amido-4-methylcoumarin + H2O -> succinyl-L-Ala-L-Ala-L-Phe + 7-amino-4-methylcoumarin [Strausberg 2005]; succinyl-L-Asp-L-Val-L-Arg-L-Ala-L-Phe-7-amido-4-methylcoumarin + H2O -> succinyl-L-Asp-L-Val-L-Arg-L-Ala-L-Phe + 7-amino-4-methylcoumarin [Strausberg 2005]; Suc-Ala-Ala-Pro-Phe-4-methyl-coumaryl-7-amide + H2O -> ? [Taniguchi 2006]; casein + H2O -> ? (caseinolytic activity is determined using the casein plate method) [Kim 2011]; Human fibrinogen + H2O -> ? (fibrinolytic activity is determined using the fibrin plate method) [Kim 2011]; N-Succ-Ala-Ala-Pro-Phe-4-nitroanilide + H2O -> N-Succ-Ala-Ala-Pro-Phe + 4-nitroaniline [Kim 2011]
Metals and ions in Bacillus amyloliquefaciens: Ca2+ (stabilizing mutations are usually calcium-dependent in their stabilizing effect) [Alexander 2001]; Ca2+ (two binding sites, important for correct folding) [Almog 2008]; metal ion sites are not formed until late in folding and do not influence the kinetics of folding to the intermediate complex [Fisher 2007]
Activators (+) in Bacillus amyloliquefaciens: prodomain mutant proR9 accelerates subtilisin folding. Subtilisin folding with the wild-type prodomain is slow. The wild-type prodomain binds 100times slower than proR9 [Fisher 2007]
Inhibitors (-) in Bacillus amyloliquefaciens: Inhibitor from Dolichos biflorus purification and properties [Bodhe 1991]; Inhibitor of Amaranthus caudatus seeds (subtilisin Novo (BPN') from Bacillus amyloliquefaciens, subtilisin Carlsberg from Bacillus licheniformis) [Hejgaard 1994]; EDTA [Bryan 2000]; chymotrypsin inhibitor 2 [Radisky 2004]; chymotrypsin inhibitor 2 mutant M59A [Radisky 2004]; chymotrypsin inhibitor 2 mutant M59F [Radisky 2004]; chymotrypsin inhibitor 2 mutant M59G [Radisky 2004]; chymotrypsin inhibitor 2 mutant M59K [Radisky 2004]; chymotrypsin inhibitor 2 mutant M59Y [Radisky 2004]; chymotrypsin inhibitor 2 mutant Y61A [Radisky 2004]; fungal protease inhibitor F (specific inhibitor toward subtilisin-type protease. P1 residue most signficantly affects inhibitory specificity. Mutant T29M has stronger subtilisin-inhibitory activity than the wild-type, mutants T29E and T29R are relatively weaker inhibitors. Inhibitory activities of mutants T29F and T29L are as strong as that of the wild-type) [Taniguchi 2006]
Ki in Bacillus amyloliquefaciens: 0.000000003 mM for chymotrypsin inhibitor [Radisky 2004]; 0.0000000033 mM for chymotrypsin inhibitor 2 mutant M59Y [Radisky 2004]; 0.000000017 mM for chymotrypsin inhibitor 2 mutant M59A [Radisky 2004]; 0.000000017 mM for chymotrypsin inhibitor 2 mutant M59F [Radisky 2004]; 0.000000019 mM for chymotrypsin inhibitor 2 mutant M59K [Radisky 2004]; 0.00000013 mM for chymotrypsin inhibitor 2 mutant M59G [Radisky 2004]; 0.00000046 mM for chymotrypsin inhibitor 2 mutant Y61A [Radisky 2004]; 0.0000000339 mM for fungal protease inhibitor F (mutant T29M) [Taniguchi 2006]; 0.000000148 mM for fungal protease inhibitor F (wild-type) [Taniguchi 2006]; 0.000000285 mM for fungal protease inhibitor F (mutant T29L) [Taniguchi 2006]; 0.000000327 mM for fungal protease inhibitor F (mutant T29F) [Taniguchi 2006]; 0.000000678 mM for fungal protease inhibitor F (mutant T29E) [Taniguchi 2006]; 0.00000245 mM for fungal protease inhibitor F (mutant T29R) [Taniguchi 2006]; 0.00000468 mM for fungal protease inhibitor F (mutant T29G) [Taniguchi 2006]
KM in Bacillus amyloliquefaciens: 0.13 mM for succinyl-Ala-Ala-Pro-Phe 4-nitroanilide (mutant subtilisin BPN' Asp to Ser99) [Thomas 1985]; 0.15 mM for MeO-succinyl-Ala-Ala-Phe 4-nitroanilide (succinyl-Ala-Ala-Pro-Phe 4-nitroanilide, subtilisin BPN') [Thomas 1985]; 0.33 mM for succinyl-L-Asp-L-Val-L-Arg-L-Ala-L-Phe-7-amido-4-methylcoumarin (mutant Y217L, pH 8.3, 25°C) [Strausberg 2005]; 0.36 mM for succinyl-L-Ala-L-Ala-L-Phe-7-amido-4-methylcoumarin (mutant Y217L, pH 8.3, 25°C) [Strausberg 2005]; 0.45 mM for succinyl-L-Ala-L-Ala-L-Pro-L-Phe-4-nitroanilide (mutant Y217L, pH 8.3, 25°C) [Strausberg 2005]; 0.15 mM for N-Succ-Ala-Ala-Pro-Phe-4-nitroanilide (pH 7.4, 37°C, mutant S101W/G169A/V192A) [Kim 2011]; 0.35 mM for N-Succ-Ala-Ala-Pro-Phe-4-nitroanilide (pH 7.4, 37°C, wild-type) [Kim 2011]
kcat in Bacillus amyloliquefaciens: 45 s-1 for succinyl-Ala-Ala-Pro-Phe 4-nitroanilide (mutant subtilisin BPN' Asp99Ser) [Thomas 1985]; 57 s-1 for MeO-succinyl-Ala-Ala-Phe 4-nitroanilide (subtilisin Carlsberg) [Thomas 1985]; 57 s-1 for succinyl-Ala-Ala-Pro-Phe 4-nitroanilide (subtilisin BPN') [Thomas 1985]; 6.4 s-1 for succinyl-L-Ala-L-Ala-L-Phe-7-amido-4-methylcoumarin (mutant Y217L, pH 8.3, 25°C) [Strausberg 2005]; 68 s-1 for succinyl-L-Asp-L-Val-L-Arg-L-Ala-L-Phe-7-amido-4-methylcoumarin (mutant Y217L, pH 8.3, 25°C) [Strausberg 2005]; 210 s-1 for succinyl-L-Ala-L-Ala-L-Pro-L-Phe-4-nitroanilide (mutant Y217L, pH 8.3, 25°C) [Strausberg 2005]; 231.3 s-1 for N-Succ-Ala-Ala-Pro-Phe-4-nitroanilide (pH 7.4, 37°C, wild-type) [Kim 2011]; 586.2 s-1 for N-Succ-Ala-Ala-Pro-Phe-4-nitroanilide (pH 7.4, 37°C, mutant S101W/G169A/V192A) [Kim 2011]
kcat/KM in Bacillus amyloliquefaciens: 660 mM-1 s-1 for N-Succ-Ala-Ala-Pro-Phe-4-nitroanilide (pH 7.4, 37°C, wild-type) [Kim 2011]; 3910 mM-1 s-1 for N-Succ-Ala-Ala-Pro-Phe-4-nitroanilide (pH 7.4, 37°C, mutant S101W/G169A/V192A) [Kim 2011]
Localisation in Bacillus amyloliquefaciens: extracellular [Ottesen 1970]
Source tissue in Bacillus amyloliquefaciens: culture medium [Ottesen 1970]
Post-translational modification in Bacillus amyloliquefaciens: contains no carbohydrate [Ottesen 1970]
Variants in Bacillus amyloliquefaciens: G166S (site-directed mutagenesis, BPN') [Alexander 2001, Bryan 2000]; G169A (stable only in presence of excess Ca2+) [Alexander 2001]; L126I (site-directed mutagenesis, BPN', stable only in presence of excess Ca2+) [Alexander 2001]; M50F (site-directed mutagenesis, BPN',stabilized in EDTA, but destabilized slightly in CaCl2) [Alexander 2001]; N218S (site-directed mutagenesis, BPN', stabilized significantly, either with or without Ca2+) [Alexander 2001]; Q206Cox (site-directed mutagenesis, BPN') [Alexander 2001, Bryan 2000]; Q271E (site-directed mutagenesis, BPN', stabilized significantly, either with or without Ca2+) [Alexander 2001]; S188P (site-directed mutagenesis, BPN', stable only in presence of excess Ca2+) [Alexander 2001]; T254A (site-directed mutagenesis, BPN', stable only in presence of excess Ca2+) [Alexander 2001]; Y217K (site-directed mutagenesis, BPN', stabilized significantly, either with or without Ca2+) [Alexander 2001]; A116E (site-directed mutagenesis, BPN') [Bryan 2000]; A194P (site-directed mutagenesis, savinase) [Bryan 2000]; D97G (site-directed mutagenesis, subtilisin E) [Bryan 2000]; E89S (site-directed mutagenesis, BPN') [Bryan 2000]; G131D (site-directed mutagenesis, BPN') [Bryan 2000]; G166R (site-directed mutagenesis, subtilisin E) [Bryan 2000]; G169A (site-directed mutagenesis, BPN') [Bryan 2000]; G195E (site-directed mutagenesis, BPN') [Bryan 2000]; H120D (site-directed mutagenesis, savinase) [Bryan 2000]; I107V (site-directed mutagenesis, BPN') [Bryan 2000]; K213R (site-directed mutagenesis, BPN') [Bryan 2000]; K235L (site-directed mutagenesis, savinase) [Bryan 2000]; K256Y (site-directed mutagenesis, BPN') [Bryan 2000]; K27R (site-directed mutagenesis, BPN') [Bryan 2000]; L126I (site-directed mutagenesis, BPN') [Bryan 2000]; M50F (site-directed mutagenesis, BPN') [Bryan 2000]; N109S (site-directed mutagenesis, BPN') [Bryan 2000]; N118S (site-directed mutagenesis, subtilisin E) [Bryan 2000]; N181D (site-directed mutagenesis, subtilisin E) [Bryan 2000]; N218D (site-directed mutagenesis, BPN') [Bryan 2000]; N218S (site-directed mutagenesis, BPN') [Bryan 2000]; N218S (site-directed mutagenesis, subtilisin E) [Bryan 2000]; N76D (site-directed mutagenesis, BPN') [Bryan 2000]; N76D (site-directed mutagenesis, subtilisin E) [Bryan 2000]; N77K (site-directed mutagenesis, BPN') [Bryan 2000]; P14L (site-directed mutagenesis, subtilisin E) [Bryan 2000]; P172D (site-directed mutagenesis, BPN') [Bryan 2000]
Variants in Bacillus amyloliquefaciens: Q19E/Q271E (site-directed mutagenesis, BPN') [Bryan 2000]; Q271E (site-directed mutagenesis, BPN') [Bryan 2000]; R170Y (site-directed mutagenesis, BPN') [Bryan 2000]; S128G (site-directed mutagenesis, savinase) [Bryan 2000]; S161C (site-directed mutagenesis, subtilisin E) [Bryan 2000]; S188P (site-directed mutagenesis, BPN') [Bryan 2000]; S194P (site-directed mutagenesis, BPN') [Bryan 2000]; S194P (site-directed mutagenesis, subtilisin E) [Bryan 2000]; S221C (site-directed mutagenesis, BPN') [Bryan 2000]; S53TI (site-directed mutagenesis, BPN') [Bryan 2000]; S63D (site-directed mutagenesis, BPN') [Bryan 2000]; S78D (site-directed mutagenesis, BPN') [Bryan 2000]; T254A (site-directed mutagenesis, BPN') [Bryan 2000]; V205I (site-directed mutagenesis, savinase) [Bryan 2000]; V8I (site-directed mutagenesis, BPN') [Bryan 2000]; Y217K (site-directed mutagenesis, BPN') [Bryan 2000]; introduction of about 20 site-directed mutations to obtain a variant with increased sequence selectivity, a predomain that can direct cleavage to the junction of any protein fused to it, and a modified active site to kinetically isolate binding and cleavage reactions. Identification of specific anions that trigger the processing reaction so that column-immobilized mutant enzyme can be used as both the affinity ligand and the processing protease for one-step purification methods [Ruan 2004]; sequential randomization of 12 amino acid positions in calcium-free enzyme. Mutations increase the half-life of enzyme at elevated temperature by 15000fold and partially increase ratio of kcat/KM-value [Strausberg 2005]; Y217L (commercial version of enzyme, i.e. SBT*) [Strausberg 2005]; D32N (does not fold at all in the presence of proR9) [Fisher 2007]; N155L (folding kinetics very similar to that of S221A) [Fisher 2007]; P168G (weaker binding of proR9) [Fisher 2007]; S221A (a delta75-83 mutant. Shows slow folding reaction. Is unstable at low metal concentration, unfolding at a rate of 0.6 h-1. If denatured, it is refolded with an excess of proR9) [Fisher 2007]; S221C (folding kinetics very similar to that of S221A) [Fisher 2007]; T22C/S87C/S221C (if denatured, it is refolded with an excess of proR9. About 75% is rapidly bound to proR9. 25% undergoes a slow step prior to binding) [Fisher 2007]; A1C (does not change the catalytic properties of subtilisin S189 but allows the introduction of a fluorescent group at its N-terminus) [Gallagher 2009]; D32A (engineered variant of the protease subtilisin, denoted S189, mutation renders the enzyme's activity dependent on the presence of certain small anions such as fluoride or azide. Is activated more than 3000fold by azide) [Gallagher 2009]
Variants in Bacillus amyloliquefaciens: S221A (inactive form of subtilisin S189) [Gallagher 2009]; G169A (mutant shows 1.4fold activity compared to wild-type) [Kim 2011]; S101K/G169A (mutant shows 3.3fold activity compared to wild-type) [Kim 2011]; S101L/G169A (mutant shows 2.9fold activity compared to wild-type) [Kim 2011]; S101R/G169A (mutant shows 2.2fold activity compared to wild-type) [Kim 2011]; S101W/G169A (mutant shows 3.9fold activity compared to wild-type) [Kim 2011]; S101W/G169A/V192A (mutant shows 1.4fold activity compared to wild-type, kcat doubled compared to wild-type, Km decreased compared to wild-type) [Kim 2011]
Molecular weight in Bacillus amyloliquefaciens: amino acid sequence of: subtilisin BPN' [Ottesen 1970, Nedkov 1985]; X-ray structure [Kraut 1971]; subtilisin Carlsberg [Markland 1971, Nedkov 1985]; subtilisin Novo [Markland 1971]; subtilisin amylosacchariticus [Markland 1971, Nedkov 1985]; amino acid composition of: subtilisin BPN' [Markland 1971]; subtilisin DY [Nedkov 1985]; characterization of a folding intermediate [Eder 1993]; 27000 Da [Kim 2011]
pH optimum in Bacillus amyloliquefaciens: alteration of pH-profile by protein engineering [Wells 1988]; mutant subtilisin Asp to Ser99, change of just one surface charge which is 14-15 A from the active site of subtilisin has a significant effect on the pH-dependence [Thomas 1985]; 7.4 (assay at) [Kim 2011]
pH range in Bacillus amyloliquefaciens: 7-11 (optimal reaction) [Kim 2011]
Temperature optimum in Bacillus amyloliquefaciens: 37 °C (assay at) [Kim 2011]
Temperature range in Bacillus amyloliquefaciens: mesophilic [Almog 2008]; 45-50 °C (optimal reaction) [Kim 2011]
pH stability in Bacillus amyloliquefaciens: 4-12 (enzyme loses its activity at pH lower 4, retains 60% of its activity at pH higher 12) [Kim 2011]
Thermal stability in Bacillus amyloliquefaciens: 65 °C (pH 8.0, 10 mM CaCl2, half-life of wild-type enzyme: 59 min, half-life of mutant 7150 enzyme: 223 min) [Bryan 1986]; 50 °C (remarkable loss of activity at temperature higher than 50°C) [Kim 2011]
Stability in Bacillus amyloliquefaciens: Alteration of stability to oxidative, thermal and alkaline inactivation by protein engineering [Wells 1988]; stability is a property of subtilisin which has proven particularly amenable to enhancement via random mutagenesis [Alexander 2001]
Storage in Bacillus amyloliquefaciens: -20°C [Fisher 2007]
Crystal structure in Bacillus amyloliquefaciens: X-ray analysis [Kraut 1971]; wild-type and thermostable mutant 7150 subtilisin at 1.8 A resolution [Bryan 1986]; in complex with chymotrypsin inhibitor 2 and its mutants M59K, M59Y, M59F, M59A, M59G, Y61A [Radisky 2004]; 1.8 A resolution structure of an inactive form (by replacing the catalytic nucleophile Ser 221 with alanine) of the protease subtilisin S189, in complex with azide and with a prodomain substrate that spans the active site. The substrate is well ordered across the active site, and the azide anion is observed bound adjacent to Ala 32. Although S189, like wild-type subtilisin, has Ser as the catalytic nucleophile at residue 221, these crystal structures have Ala 221 to prevent cleavage of the substrate [Gallagher 2009]
Cloning in Bacillus amyloliquefaciens: almost every property of subtilisin has been altered by protein engineering, e.g. substrate specificity, pH-profile and stability to oxidative, thermal and alkaline inactivation [Wells 1988]; in vivo formation and stability of engineered disulfide bonds in subtilisin [Wells 1986]; subtilisin 7150, mutagenized subtilisin with enhanced thermal stability [Bryan 1986]; Bacillus amyloliquefaciens gene expressed in Bacillus subtilis I-168 (Marburg strain) [Wells 1983]; subtilisin BPN' cloned, sequenced and expressed at high levels from its natural promoter sequences in Bacillus subtilis [Alexander 2001]; subtilisin BPN' [Bryan 2000]; inactive mutants of subtilisin BPN expressed in Bacillus subtilis. Expression of prodomain mutant proR9 in Escherichia coli strain BL21(DE3) [Fisher 2007]; subtilisin variants expressed in Escherichia coli [Gallagher 2009]; expressed in the protease deficient host Bacillus subtilis ISW1214 [Kim 2011]
Purification in Bacillus amyloliquefaciens: subtilisin BPN' and recombinant variants [Alexander 2001]; by affinity purification, more than 95% pure [Gallagher 2009]; using a HiTrap Q HP column [Kim 2011]
Application in Bacillus amyloliquefaciens: analysis (popular system for protein engineering studies) [Alexander 2001]; synthesis (subtilisin BPN' is an important industrial enzyme) [Alexander 2001]; slow folding of subtilisin results from the formation of an unstable and topologically challenged intermediate and the proline-limited isomerization of the intermediate to the native state [Fisher 2007]
Names used in Bacillus amyloliquefaciens: synonyms of subtilisin Carlsberg: subtilisin, subtilisin A, subtilopeptidase A, alcalase Novo, synonyms of subtilisin BPN': nagarse proteinase, Nagarse, BPN', subtilopeptidase C, synonyms of subtilisin Novo: bacterial proteinase Novo, subtilisin B, subtilopeptidase B [Ottesen 1970]; Subtilisin amylosacchariticus (from Bacillus subtilis var. amylosacchariticus) [Ottesen 1970]; species variants include subtilisin BPN' (also subtilisin B, subtilopeptidase B, subtilopeptidase C, Nagarse, Nagarse proteinase, subtilisin Novo, bacterial proteinase Novo) and subtilisin Carlsberg (subtilisin A, subtilopeptidase A, alcalase Novo), similar enzymes are produced by various Bacillus subtilis strains and other Bacillus species [Markland 1971]; Subtilisin DY [Markland 1971]; BPN' [Alexander 2001, Bryan 2000]; subtilisin S88 [Bryan 2000]; subtilisin BPN [Strausberg 2005, Almog 2008, Fisher 2007]; subtilisin BPNÂ [Taniguchi 2006]; subtilisin [Gallagher 2009]; AprE51 [Kim 2011]; subtilisin A [Kim 2011]

Protein in Lederbergia lentus: subtilisin BL cloned and overexpressed in Bacillus subtilis DB104 [Goddette 1992]; studied in [Betzel 1992, DeSantis 1998, DeSantis 1999, Webb 2000, Tindbaek 2004]; P29600 [Kuhn 1998, Davis 1999]; isoforms BLAPP, BLAP X [Chaparro-Riggers 2005]
Substrates and products in Lederbergia lentus: succinyl-Ala-Ala-Pro-Phe 4-nitroanilide + H2O -> succinyl-Ala-Ala-Pro-Phe + 4-nitroaniline [Goddette 1992]; succinyl-AAPF-p-nitroanilide + H2O -> succinyl-AAPF + p-nitroaniline [Kuhn 1998, DeSantis 1998]; succinyl-AAPA-p-nitroanilide + H2O -> ? [DeSantis 1999]; succinyl-AAPE-p-nitroanilide + H2O -> ? [DeSantis 1999]; succinyl-AAPF-4-nitroanilide + H2O -> succinyl-AAPF + 4-nitroaniline [DeSantis 1999]; succinyl-AAPR-p-nitroanilide + H2O -> ? [DeSantis 1999]; L-Ala-L-Ala-L-Ala-L-Ala-L-Pro-L-Phe + H2O -> ? [Chaparro-Riggers 2005]; L-Ala-L-Ala-L-Phe-L-Ala-L-Ala-L-Phe + H2O -> ? [Chaparro-Riggers 2005]; L-Lys-L-His-L-Asp-L-Arg-L-Lys-L-Asp + H2O -> ? [Chaparro-Riggers 2005]; L-Ala-L-Ala-L-Pro-L-Ala + H2O -> ? [Tindbaek 2004]; L-Ala-L-Ala-L-Pro-L-Phe + H2O -> ? [Tindbaek 2004]; L-Ala-L-Ala-L-Val-L-Ala + H2O -> ? [Tindbaek 2004]; L-Phe-L-Ala-L-Ala-L-Phe + H2O -> ? [Tindbaek 2004]; L-Tyr-L-Val-L-Ala-L-Asp + H2O -> ? [Tindbaek 2004]; succinyl-L-Ala-L-Ala-L-Pro-L-Phe-4-nitroanilide + H2O -> ? [Tindbaek 2004]
KM in Lederbergia lentus: 0.39 mM for succinyl-AAPF-p-nitroanilide (pH 7.5, 25°C mutant S166C-S-a) [DeSantis 1998]; 0.51 mM for succinyl-AAPF-p-nitroanilide (pH 7.5, 25°C mutant S166C) [DeSantis 1998]; 0.54 mM for succinyl-AAPF-p-nitroanilide (pH 7.5, 25°C mutant S156C-S-d) [DeSantis 1998]; 0.55 mM for succinyl-AAPF-p-nitroanilide (pH 7.5, 25°C, wild-type and mutant M222C-S-e) [DeSantis 1998]; 0.6 mM for succinyl-AAPF-p-nitroanilide (pH 7.5, 25°C mutant S156C-S-c and S166C-S-f) [DeSantis 1998]; 0.61 mM for succinyl-AAPF-p-nitroanilide (pH 7.5, 25°C mutant M222C-S-f) [DeSantis 1998]; 0.63 mM for succinyl-AAPF-p-nitroanilide (pH 7.5, 25°C mutant M222C-S-b) [DeSantis 1998]; 0.65 mM for succinyl-AAPF-p-nitroanilide (pH 7.5, 25°C mutant S156C) [DeSantis 1998]; 0.67 mM for succinyl-AAPF-p-nitroanilide (pH 7.5, 25°C mutant M222C-S-d) [DeSantis 1998]; 0.68 mM for succinyl-AAPF-p-nitroanilide (pH 7.5, 25°C mutant S156C-S-b and M222-S-a) [DeSantis 1998]; 0.69 mM for succinyl-AAPF-p-nitroanilide (pH 7.5, 25°C mutant M222C-S-c) [DeSantis 1998]; 0.7 mM for succinyl-AAPF-p-nitroanilide (pH 7.5, 25°C mutant S166C-S-e) [DeSantis 1998]; 0.72 mM for succinyl-AAPF-p-nitroanilide (pH 7.5, 25°C mutant S166C-S-c) [DeSantis 1998]; 0.74 mM for succinyl-AAPF-p-nitroanilide (pH 7.5, 25°C mutant S166C-S-d) [DeSantis 1998]; 0.77 mM for succinyl-AAPF-p-nitroanilide (pH 7.5, 25°C mutant M222C) [DeSantis 1998]; 0.78 mM for succinyl-AAPF-p-nitroanilide (pH 7.5, 25°C mutant S156C-S-e) [DeSantis 1998]; 0.79 mM for succinyl-AAPF-p-nitroanilide (pH 7.5, 25°C mutant S156C-S-a) [DeSantis 1998]; 0.86 mM for succinyl-AAPF-p-nitroanilide (pH 7.5, 25°C mutant S156C-S-f) [DeSantis 1998]; 0.92 mM for succinyl-AAPF-p-nitroanilide (pH 7.5, 25°C mutant S166C-S-b) [DeSantis 1998]; 0.68 mM for succinyl-AAPF-p-nitroanilide (pH 8.6, 25°C, mutant S166C-a) [DeSantis 1999]; 0.7 mM for succinyl-AAPF-p-nitroanilide (pH 8.6, 25°C, mutant S166C-f) [DeSantis 1999]; 0.73 mM for succinyl-AAPF-p-nitroanilide (pH 8.6, 25°C wild-type) [DeSantis 1999]; 0.74 mM for succinyl-AAPF-p-nitroanilide (pH 8.6, 25°C, mutant S166C-g) [DeSantis 1999]; 0.8 mM for succinyl-AAPA-p-nitroanilide (pH 8.6, 25°C mutant S166C-S-c) [DeSantis 1999]; 1.09 mM for succinyl-AAPF-p-nitroanilide (pH 8.6, 25°C mutant S166C-S-e) [DeSantis 1999]; 1.17 mM for succinyl-AAPF-p-nitroanilide (pH 8.6, 25°C mutant S166C-S-c) [DeSantis 1999]; 1.34 mM for succinyl-AAPF-p-nitroanilide (pH 8.6, 25°C mutant S166C-S-b) [DeSantis 1999]; 1.5-2 mM for succinyl-AAPF-p-nitroanilide (pH 8.6, 25°C mutant S166C-S-h) [DeSantis 1999]
KM in Lederbergia lentus: 1.6 mM for succinyl-AAPF-p-nitroanilide (pH 8.6, 25°C mutant S166C-S-d) [DeSantis 1999]; 1.74 mM for succinyl-AAPA-p-nitroanilide (pH 8.6, 25°C mutant S166C-S-g) [DeSantis 1999]; 1.9 mM for succinyl-AAPE-p-nitroanilide (pH 8.6, 25°C mutant S166C-S-a) [DeSantis 1999]; 1.9 mM for succinyl-AAPA-p-nitroanilide (pH 8.6, 25°C mutant S166C-S-e and S166S-f) [DeSantis 1999]; 2 mM for succinyl-AAPA-p-nitroanilide (pH 8.6, 25°C wild-type) [DeSantis 1999]; 2.26 mM for succinyl-AAPF-p-nitroanilide (pH 8.6, 25°C mutant S166C-S-i) [DeSantis 1999]; 2.46 mM for succinyl-AAPF-p-nitroanilide (pH 8.6, 25°C mutant S166C-S-j) [DeSantis 1999]; 3.4 mM for succinyl-AAPR-p-nitroanilide (pH 8.6, 25°C mutant S166C-S-b) [DeSantis 1999]; 4.4 mM for succinyl-AAPE-p-nitroanilide (pH 8.6, 25°C wild-type) [DeSantis 1999]; 5.2 mM for succinyl-AAPR-p-nitroanilide (pH 8.6, 25°C mutant S166C-S-j) [DeSantis 1999]; 5.3 mM for succinyl-AAPR-p-nitroanilide (pH 8.6, 25°C mutant S166C-S-i) [DeSantis 1999]; 5.5 mM for succinyl-AAPR-p-nitroanilide (pH 8.6, 25°C mutant S166C-S-d) [DeSantis 1999]; 7.2 mM for succinyl-AAPR-p-nitroanilide (pH 8.6, 25°C wild-type) [DeSantis 1999]; 8.2 mM for succinyl-AAPR-p-nitroanilide (pH 8.6, 25°C mutant S166C-S-h) [DeSantis 1999]; 0.039 mM for L-Ala-L-Ala-L-Val-L-Ala (wild-type, pH 9.0, 24°C) [Tindbaek 2004]; 0.053 mM for L-Ala-L-Ala-L-Val-L-Ala (V104S/L124M/P129S/S130G/P131E/A133S/T134L/L135I, pH 9.0, 24°C) [Tindbaek 2004]; 0.223 mM for L-Phe-L-Ala-L-Ala-L-Phe (wild-type, pH 9.0, 24°C) [Tindbaek 2004]; 0.24 mM for L-Phe-L-Ala-L-Ala-L-Phe (V104S/L124M/P129S/S130G/P131E/A133S/T134L/L135I, pH 9.0, 24°C) [Tindbaek 2004]; 0.62 mM for L-Tyr-L-Val-L-Ala-L-Asp (wild-type, pH 9.0, 24°C) [Tindbaek 2004]; 0.75 mM for L-Tyr-L-Val-L-Ala-L-Asp (V104S/L124M/P129S/S130G/P131E/A133S/T134L/L135I, pH 9.0, 24°C) [Tindbaek 2004]; 0.98 mM for L-Ala-L-Ala-L-Pro-L-Ala (V104S/L124M/P129S/S130G/P131E/A133S/T134L/L135I, pH 9.0, 24°C) [Tindbaek 2004]; 1.15 mM for L-Ala-L-Ala-L-Pro-L-Phe (wild-type, pH 9.0, 24°C) [Tindbaek 2004]; 1.93 mM for L-Ala-L-Ala-L-Pro-L-Phe (V104S/L124M/P129S/S130G/P131E/A133S/T134L/L135I, pH 9.0, 24°C) [Tindbaek 2004]; 1.99 mM for L-Ala-L-Ala-L-Pro-L-Ala (wild-type, pH 9.0, 24°C) [Tindbaek 2004]
kcat in Lederbergia lentus: 0.017 s-1 for succinyl-AAPF-p-nitroanilide (pH 7.5, 25°C mutant M222C-S-a) [DeSantis 1998]; 0.49 s-1 for succinyl-AAPF-p-nitroanilide (pH 7.5, 25°C mutant M222C-S-c) [DeSantis 1998]; 0.833 s-1 for succinyl-AAPF-p-nitroanilide (pH 7.5, 25°C mutant S166C-S-f) [DeSantis 1998]; 1.04 s-1 for succinyl-AAPF-p-nitroanilide (pH 7.5, 25°C mutant M222C-S-f) [DeSantis 1998]; 1.64 s-1 for succinyl-AAPF-p-nitroanilide (pH 7.5, 25°C mutant M222C-S-e) [DeSantis 1998]; 2.94 s-1 for succinyl-AAPF-p-nitroanilide (pH 7.5, 25°C mutant M222C-S-e) [DeSantis 1998]; 3.7 s-1 for succinyl-AAPF-p-nitroanilide (pH 7.5, 25°C mutant S156C-S-e) [DeSantis 1998]; 3.8 s-1 for succinyl-AAPF-p-nitroanilide (pH 7.5, 25°C mutant S166C-S-e) [DeSantis 1998]; 6.08 s-1 for succinyl-AAPF-p-nitroanilide (pH 7.5, 25°C mutant M222C-S-f) [DeSantis 1998]; 6.9 s-1 for succinyl-AAPF-p-nitroanilide (pH 7.5, 25°C mutant S166C-S-d and M222C-S-d) [DeSantis 1998]; 7.2 s-1 for succinyl-AAPF-p-nitroanilide (pH 7.5, 25°C mutant M222C-S-b) [DeSantis 1998]; 11.8 s-1 for succinyl-AAPF-p-nitroanilide (pH 7.5, 25°C mutant S166C-S-b) [DeSantis 1998]; 14.2 s-1 for succinyl-AAPF-p-nitroanilide (pH 7.5, 25°C mutant S166C) [DeSantis 1998]; 16.3 s-1 for succinyl-AAPF-p-nitroanilide (pH 7.5, 25°C mutant S166C-S-f) [DeSantis 1998]; 17.3 s-1 for succinyl-AAPF-p-nitroanilide (pH 7.5, 25°C mutant M222C) [DeSantis 1998]; 17.4 s-1 for succinyl-AAPF-p-nitroanilide (pH 7.5, 25°C mutant S166C-S-a) [DeSantis 1998]; 18 s-1 for succinyl-AAPF-p-nitroanilide (pH 7.5, 25°C mutant S156C-S-c) [DeSantis 1998]; 21.8 s-1 for succinyl-AAPF-p-nitroanilide (pH 7.5, 25°C mutant S156C-S-d) [DeSantis 1998]; 23.4 s-1 for succinyl-AAPF-p-nitroanilide (pH 7.5, 25°C mutant S156C-S-b) [DeSantis 1998]; 24.2 s-1 for succinyl-AAPF-p-nitroanilide (pH 7.5, 25°C mutant S156C-S-c) [DeSantis 1998]; 30 s-1 for succinyl-AAPF-p-nitroanilide (pH 7.5, 25°C mutant S156C-S-a) [DeSantis 1998]; 31 s-1 for succinyl-AAPF-p-nitroanilide (pH 7.5, 25°C mutant S166C-S-c) [DeSantis 1998]; 31.6 s-1 for succinyl-AAPF-p-nitroanilide (pH 7.5, 25°C mutant S156C-S-e) [DeSantis 1998]; 33.3 s-1 for succinyl-AAPF-p-nitroanilide (pH 7.5, 25°C mutant M222C-S-a) [DeSantis 1998]; 39 s-1 for succinyl-AAPF-p-nitroanilide (pH 7.5, 25°C mutant S156C-S-f) [DeSantis 1998]; 43 s-1 for succinyl-AAPF-p-nitroanilide (pH 7.5, 25°C mutant S156C) [DeSantis 1998]; 48 s-1 for succinyl-AAPF-p-nitroanilide (pH 7.5, 25°C, wild-type) [DeSantis 1998]; 0.052-2.1 s-1 for succinyl-AAPA-p-nitroanilide (pH 8.6, 25°C mutant S166C-S-g) [DeSantis 1999]
kcat in Lederbergia lentus: 0.16 s-1 for succinyl-AAPR-p-nitroanilide (pH 8.6, 25°C wild-type) [DeSantis 1999]; 0.17 s-1 for succinyl-AAPR-p-nitroanilide (pH 8.6, 25°C mutant S166C-S-b) [DeSantis 1999]; 0.35 s-1 for succinyl-AAPR-p-nitroanilide (pH 8.6, 25°C mutant S166C-S-h) [DeSantis 1999]; 0.43 s-1 for succinyl-AAPR-p-nitroanilide (pH 8.6, 25°C mutant S166C-S-i) [DeSantis 1999]; 0.68 s-1 for succinyl-AAPR-p-nitroanilide (pH 8.6, 25°C mutant S166C-S-d) [DeSantis 1999]; 1.06 s-1 for succinyl-AAPR-p-nitroanilide (pH 8.6, 25°C mutant S166C-S-j) [DeSantis 1999]; 1.75 s-1 for succinyl-AAPE-p-nitroanilide (pH 8.6, 25°C wild-type) [DeSantis 1999]; 4.8 s-1 for succinyl-AAPF-p-nitroanilide (pH 8.6, 25°C mutant S166C-S-f) [DeSantis 1999]; 6.08 s-1 for succinyl-AAPR-p-nitroanilide (pH 8.6, 25°C mutant S166C-S-d) [DeSantis 1999]; 6.08 s-1 for succinyl-AAPR-p-nitroanilide (pH 8.6, 25°C mutant S166C-S-j) [DeSantis 1999]; 6.8 s-1 for succinyl-AAPA-p-nitroanilide (pH 8.6, 25°C mutant S166C-S-c and S166C-S-e) [DeSantis 1999]; 9.65 s-1 for succinyl-AAPA-p-nitroanilide (pH 8.6, 25°C mutant S166C-S-g) [DeSantis 1999]; 14.5 s-1 for succinyl-AAPE-p-nitroanilide (pH 8.6, 25°C mutant S166C-S-a) [DeSantis 1999]; 16.9 s-1 for succinyl-AAPF-p-nitroanilide (pH 8.6, 25°C mutant S166C-S-c) [DeSantis 1999]; 17.7 s-1 for succinyl-AAPA-p-nitroanilide (pH 8.6, 25°C wild-type) [DeSantis 1999]; 23.1 s-1 for succinyl-AAPF-p-nitroanilide (pH 8.6, 25°C mutant S166C-S-c) [DeSantis 1999]; 25 s-1 for succinyl-AAPF-p-nitroanilide (pH 8.6, 25°C mutant S166C-S-b) [DeSantis 1999]; 28.2 s-1 for succinyl-AAPA-p-nitroanilide (pH 8.6, 25°C mutant S166C-S-f) [DeSantis 1999]; 29 s-1 for succinyl-AAPF-p-nitroanilide (pH 8.6, 25°C mutant S166C-S-g) [DeSantis 1999]; 47 s-1 for succinyl-AAPF-p-nitroanilide (pH 8.6, 25°C mutant S166C-S-d) [DeSantis 1999]; 48 s-1 for succinyl-AAPF-p-nitroanilide (pH 8.6, 25°C, mutant S166C-h) [DeSantis 1999]; 50 s-1 for succinyl-AAPF-p-nitroanilide (pH 8.6, 25°C mutant S166C-S-a) [DeSantis 1999]; 67 s-1 for succinyl-AAPF-p-nitroanilide (pH 8.6, 25°C mutant S166C-S-i) [DeSantis 1999]; 76 s-1 for succinyl-AAPF-p-nitroanilide (pH 8.6, 25°C mutant S166C-S-j) [DeSantis 1999]; 82 s-1 for succinyl-AAPF-p-nitroanilide (pH 8.6, 25°C mutant S166C-S-e) [DeSantis 1999]; 153 s-1 for succinyl-AAPF-p-nitroanilide (pH 8.6, 25°C wild-type) [DeSantis 1999]; 4 s-1 for L-Tyr-L-Val-L-Ala-L-Asp (V104S/L124M/P129S/S130G/P131E/A133S/T134L/L135I, pH 9.0, 24°C) [Tindbaek 2004]; 10 s-1 for L-Ala-L-Ala-L-Val-L-Ala (V104S/L124M/P129S/S130G/P131E/A133S/T134L/L135I, pH 9.0, 24°C) [Tindbaek 2004]
kcat in Lederbergia lentus: 10 s-1 for L-Tyr-L-Val-L-Ala-L-Asp (wild-type, pH 9.0, 24°C) [Tindbaek 2004]; 12 s-1 for L-Ala-L-Ala-L-Val-L-Ala (wild-type, pH 9.0, 24°C) [Tindbaek 2004]; 31 s-1 for L-Ala-L-Ala-L-Pro-L-Ala (V104S/L124M/P129S/S130G/P131E/A133S/T134L/L135I, pH 9.0, 24°C) [Tindbaek 2004]; 47 s-1 for L-Ala-L-Ala-L-Pro-L-Ala (wild-type, pH 9.0, 24°C) [Tindbaek 2004]; 90 s-1 for L-Phe-L-Ala-L-Ala-L-Phe (wild-type, pH 9.0, 24°C) [Tindbaek 2004]; 185 s-1 for L-Ala-L-Ala-L-Pro-L-Phe (wild-type, pH 9.0, 24°C) [Tindbaek 2004]; 189 s-1 for L-Phe-L-Ala-L-Ala-L-Phe (V104S/L124M/P129S/S130G/P131E/A133S/T134L/L135I, pH 9.0, 24°C) [Tindbaek 2004]; 403 s-1 for L-Ala-L-Ala-L-Pro-L-Phe (V104S/L124M/P129S/S130G/P131E/A133S/T134L/L135I, pH 9.0, 24°C) [Tindbaek 2004]
Specific activity in Lederbergia lentus: easy and flexible green fluorescence protein based assay for enzymic activity, which is performed under almost authentic washing conditions [Chaparro-Riggers 2005]

References:
[Ottesen 1970] Ottesen, M.; Svendsen, I. The subtilisins (1970), Methods Enzymol., 19, 199-215.
[Kraut 1971] Kraut, J. Subtilisin: X-ray structure (1971), The Enzymes, 3rd Ed. (Boyer, P. D. , ed. ), 3, 547-560.
[Markland 1971] Markland, F.S.; Smith, E.L. Subtilisins: primary structure, chemical and physical properties (1971), The Enzymes, 3rd Ed. (Boyer, P. D. , ed. ), 3, 561-608.
[Nedkov 1985] Nedkov, P.; Oberthur, W.; Braunitzer, G. Determination of the complete amino-acid sequence of subtilisin DY and its comparison with the primary structures of the subtilisins BPN, Carlsberg and amylosacchariticus (1985), Biol. Chem. Hoppe-Seyler, 366, 421-430.
[Wells 1988] Wells, J.A.; Estell, D.A. Subtilisin - an enzyme designed to be engineered (1988), Trends Biochem. Sci., 13, 291-297.
[Bodhe 1991] Bodhe, A.M. Purification and properties of a subtilisin inhibitor and an associated trypsin inhibitor from Dolichos biflorus (1991), Biochim. Biophys. Acta, 1073, 11-17.
[Wells 1986] Wells, J.A.; Powers, D.B. In vivo formation and stability of engineered disulfide bonds in subtilisin (1986), J. Biol. Chem., 261, 6564-6570.
[Hejgaard 1994] Hejgaard, J.; Dam, J.; Peterson, L.C.; Bjorn, S.E. Primary structure and specificity of the major serine proteinase inhibitor of amaranth (Amaranthus caudatus L.) seeds (1994), Biochim. Biophys. Acta, 1204, 68-74.
[Eder 1993] Eder, J.; Rheinnecker, M.; Fersht, A.R. Folding of subtilisin BPN: characterization of a folding intermediate (1993), Biochemistry, 32, 18-26.
[Goddette 1992] Goddette, D.W.; Paech, C.; Yang, S.S.; Mielenz, J.R.; Bystroff, C.; Wilke, M.E.; Fletterick, R.J. The crystal structure of the Bacillus lentus alkaline protease, subtilisin BL, at 1.4 A resolution (1992), J. Mol. Biol., 228, 580-595.
[Bryan 1986] Bryan, P.N.; Rollence, M.L.; Pantoliano, M.W.; Wood, J.; Finzel, B.C.; Gilliland, G.L.; Howard, A.J.; Poulos, T.L. Proteases of enhanced stability: characterization of a thermostable variant of subtilisin (1986), Proteins Struct. Funct. Genet., 1, 326-334.
[Thomas 1985] Thomas, P.G.; Russell, A.J.; Fersht, A.R. Tailoring the pH dependence of enzyme catalysis using protein engineering (1985), Nature, 318, 375-376.
[Betzel 1992] Betzel, C.; Klupsch, S.; Papendorf, G.; Hastrup, S.; Branner, S.; Wilson, K.S. Crystal structure of the alkaline proteinase Savinase from Bacillus lentus at 1.4 A resolution (1992), J. Mol. Biol., 223, 427-445.
[Wells 1983] Wells, J.A.; Ferrari, E.; Henner, D.J.; Estell, D.A.; Chen, E.Y. Cloning, sequencing, and secretion of Bacillus amyloliquefaciens subtilisin in Bacillus subtilis (1983), Nucleic Acids Res., 11, 7911-7925.
[Kuhn 1998] Kuhn, P.; Knapp, Mark; Soltis, S.M.; Ganshaw, G.; Thoene, M.; Bott, R. The 0.78 A structure of a serine protease: Bacillus lentus subtilisin (1998), Biochemistry, 37, 13446-13452.
[DeSantis 1998] DeSantis, G.; Berglund, P.; Stabile, M.R.; Gold, M.; Jones, J.B. Site-directed mutagenesis combined with chemical modification as a strategy for altering the specificity of the S1 an S1'pockets of subtilisin Bacillus lentus (1998), Biochemistry, 37, 5968-5973.
[DeSantis 1999] DeSantis, G.; Shang, X.; Jones, J.B. Toward tailoring of the S1 pocket of subtilisin B. lentus: Chemical modification of mutant enzymes as a strategy for removing specifiity limitations (1999), Biochemistry, 38, 13391-13397.
[Alexander 2001] Alexander, P.A.; Ruan, B.; Strausberg, S.L.; Bryan, P.N. Stabilizing mutations and calcium dependent stability of subtilisin (2001), Biochemistry, 40, 10640-10644.
[Bryan 2000] Bryan, P.N. Protein engineering of subtilisin (2000), Biochim. Biophys. Acta, 1543, 203-222.
[Davis 1999] Davis, B.G.; Khumtaveeporn, K.; Bott, R.R.; Jones, J.B. Altering the specificity of subtilisin Bacillus lentus through the introduction of positive charge at single amino acid sites (1999), Bioorg. Med. Chem., 7, 2303-2311.
[Webb 2000] Webb, J.N.; Carpenter, J.F.; Randolph, T.W. Stability of subtilisin and lysozyme under high hydrostatic pressure (2000), Biotechnol. Prog., 16, 630-636.
[Radisky 2004] Radisky, E.S.; Kwan, G.; Karen Lu, C.J.; Koshland, D.E. Binding, proteolytic, and crystallographic analyses of mutations at the protease-inhibitor interface of the subtilisin BPN/chymotrypsin inhibitor 2 complex (2004), Biochemistry, 43, 13648-13656.
[Ruan 2004] Ruan, B.; Fisher, K.E.; Alexander, P.A.; Doroshko, V.; Bryan, P.N. Engineering subtilisin into a fluoride-triggered processing protease useful for one-step protein purification (2004), Biochemistry, 43, 14539-14546.
[Strausberg 2005] Strausberg, S.L.; Ruan, B.; Fisher, K.E.; Alexander, P.A.; Bryan, P.N. Directed coevolution of stability and catalytic activity in calcium-free subtilisin (2005), Biochemistry, 44, 3272-3279.
[Chaparro-Riggers 2005] Chaparro-Riggers, J.F.; Breves, R.; Michels, A.; Maurer, K.; Bornscheuer, U. A GFP-based assay for the determination of hydrolytic activity and substrate specificity of subtilisins under washing conditions (2005), J. Mol. Catal. B, 35, 74-77.
[Tindbaek 2004] Tindbaek, N.; Svendsen, A.; Oestergaard, P.R.; Draborg, H. Engineering a substrate-specific cold-adapted subtilisin (2004), Protein Eng. Des. Sel., 17, 149-156.
[Almog 2008] Almog, O.; Kogan, A.; de Leeuw, M.; Gdalevsky, G.Y.; Cohen-Luria, R.; Parola, A.H. Structural insights into cold inactivation of tryptophanase and cold adaptation degrees of subtilisin S41: Minireview (2008), Biopolymers, 89, 354-359.
[Fisher 2007] Fisher, K.E.; Ruan, B.; Alexander, P.A.; Wang, L.; Bryan, P.N. Mechanism of the kinetically-controlled folding reaction of subtilisin (2007), Biochemistry, 46, 640-651.
[Taniguchi 2006] Taniguchi, M.; Atiwetin, P.; Hirai, T.; Itoh, M.; Harada, S.; Hara, S.; Kamei, K. Interaction of subtilisin BPN and recombinant fungal protease inhibitor F from silkworm with substituted P1 site residues (2006), Biosci. Biotechnol. Biochem., 70, 1262-1264.
[Gallagher 2009] Gallagher, T.; Ruan, B.; London, M.; Bryan, M.A.; Bryan, P.N. Structure of a switchable subtilisin complexed with a substrate and with the activator azide (2009), Biochemistry, 48, 10389-10394.
[Kim 2011] Kim, J.; Kim, J.H.; Choi, K.H.; Kim, J.H.; Song, Y.S.; Cha, J. Enhancement of the catalytic activity of a 27 kDa subtilisin-like enzyme from Bacillus amyloliquefaciens CH51 by in vitro mutagenesis (2011), J. Agric. Food Chem., 59, 8675-8682.